MUC17: pathway-derived functional interactions
Reactome functional interaction network. Organism: Homo sapiens.

MUC17 is acted on by [catalysis] A4GNT, B3GNT2, B3GNT3, B3GNT4, B3GNT5, B3GNT6, B3GNT7, B3GNT8, B4GALT5, C1GALT1, C1GALT1C1, CHST4, GALNT1, GALNT10, GALNT11, GALNT12, GALNT13, GALNT14, GALNT15, GALNT2, GALNT3, GALNT4, GALNT5, GALNT6, GALNT7, GALNT8, GALNT9, GCNT1, GCNT3, GCNT4, ST3GAL1, ST3GAL2, ST3GAL3, ST3GAL4, ST6GAL1, ST6GALNAC2, ST6GALNAC4.
MUC17 is functionally linked, without direction, to [same complex, shared input] CLEC10A.